Reaction: S-adenosyl-L-homocysteine (MNXM1102167) + 6-O-Methyllaudanosoline (MNXM166645) = (S)-S-adenosyl-L-methionine (MNXM1363766) + Laudanosoline (MNXM59801)
Not balanced or not checked.

The same reaction in each source database:
- SABIO-RK: S-Adenosyl-L-methionine + Laudanosoline = S-Adenosyl-L-homocysteine + 6-O-Methyllaudanosoline

Names: (RS)-norcoclaurine 6-O-methyltransferase
EC numbers: 2.1.1.128 ((RS)-norcoclaurine 6-O-methyltransferase)
Source identifiers: SABIO-RK 12921
MetaNetX MNXR131598
